Glucose and fructose metabolism for cancer growth
Fructose contributes to the Warburg effect for cancer growth. Takahiko Nakagawa, et al. Cancer Metab. 2020;8:16. PMC7350662, Fig. 2

Glucose and fructose metabolism for cancer growth. Uric acid blocks aconitase, resulting in the disconnection of fructose metabolism from mitochondrial respiration. Uric acid is a byproduct of fructose metabolism and inhibits aconitase. As a result, fructose metabolism is disconnected from mitochondrial oxidative phosphorylation (OXPHOS), but maintains other metabolic pathways for pentose phosphate pathway (PPP), lactose production, ATP production, and lipid synthesis, all of which likely contributes to the cancer growth. Fructose 1 phosphate (Fru1P) competitively activates GK by releasing from glucokinase regulatory protein (GKRP), accounting for fructose facilitation of glucose utilization. AR, aldose reductase; FK, fructokinase; AldoB, aldolase B; AMPD, AMP deaminase; TK, triokinase
